JUP (Homo sapiens): relations recorded in Comparative Toxicogenomics Database
Pathway Commons computed the links between genes from records about chemicals. Many just mean that two genes share a chemical or a treatment in the cited papers.

JUP has its expression controlled by DNMT3A [PMID 16887905]; DNMT3B [PMID 16887905]; FGF2 [PMID 37664457]; INS [PMID 28628672]; NAT10 [PMID 35877022]; PPARA [PMID 19710929].
JUP has its state changed by ABCB1 [PMID 23896426, 25728017]; ABCG2 [PMID 23896426, 37660740]; ALAD [PMID 16341691, 19515364, 20510440, 23896426, 30025905, 30081045]; ALDH2 [PMID 23896426, 28212632]; BACH1 [PMID 23896426, 36096218]; CA1 [PMID 23720494, 23896426]; EGF [PMID 1502195, 23896426]; ESR1 [PMID 23896426, 31689473]; GCLC [PMID 23896426]; GCLM [PMID 23896426, 25728017]; GSTT1 [PMID 23896426, 25728017]; HECTD4 [PMID 23896426, 28212632]; HSPA1B [PMID 16513158, 23896426]; IFNA1 [PMID 16005709, 23896426]; IFNA13 [PMID 16005709, 23896426]; IFNG [PMID 19306086, 23896426]; IL1A [PMID 1502195, 9278552, 23896426]; IL1B [PMID 1502195, 23896426]; IL6 [PMID 16513158, 20471814, 21333594, 23896426]; LEP [PMID 10965932, 23896426]; MCOLN1 [PMID 20864526, 23896426]; MIR182 [PMID 22045813, 23896426]; MIR183 [PMID 22045813, 23896426]; MIR96 [PMID 22045813, 23896426]; MT1A [PMID 22995156, 23896426].
JUP has its state changed by MT2A [PMID 20303360, 21328412, 22005883, 23896426]; MYL2 [PMID 23896426, 28212632]; NBDY [PMID 23720494, 23896426]; NGB [PMID 19154338, 23896426]; OGA; PPCDC [PMID 23720494, 23896426]; PSEN1 [PMID 21239495, 23896426]; SLC11A2 [PMID 12388109, 19306086, 22562489, 23896426, 25483413, 28904291]; SLC30A1 [PMID 18615482, 23896426]; SLC30A2 [PMID 17065149, 17126599, 17349999, 19494234, 19496757, 23896426]; SLC30A3 [PMID 17349999, 23896426]; SLC30A5 [PMID 17234632, 23896426]; SLC30A8 [PMID 16984975, 23896426]; SLC39A1 [PMID 11301334, 12888280, 14525987, 15322118, 17126599, 23896426 and 1 more]; SLC39A14 [PMID 23896426, 28904291]; SLC39A4 [PMID 12801924, 14709598, 15322118, 17126599, 17202136, 23896426]; SLC39A6 [PMID 12839489, 17126599, 18272141, 23896426]; SLC39A8 [PMID 18390834, 22345571, 23896426, 26102734, 34822840]; SLC47A1 [PMID 23896426, 27871888]; SLC47A2 [PMID 23896426, 27871888]; SLC4A7 [PMID 17687451, 23896426]; STIM1 [PMID 23896426, 24953315]; TNF [PMID 7532385, 16513158, 19306086, 22345571, 23896426]; TRPC1 [PMID 23896426, 24953315]; TRPM7 [PMID 23896426, 30770447, 32080757].
JUP has its state changed by TRPV5 [PMID 23896426, 23968883]; TRPV6 [PMID 21146870, 23896426, 23968883]; VDR [PMID 19515364, 20692022, 23433214, 23896426].
JUP is affected by 17beta-estradiol [PMID 16474171, 20660070]; 2,3,7,8-tetrachlorodibenzodioxine [PMID 17035482, 17586704, 20106945, 21632981, 23152189, 34747641 and 1 more]; 2,3-dimethoxynaphthalene-1,4-dione [PMID 37788135]; 2-methylcholine [PMID 21179406]; 3-isobutyl-1-methyl-7H-xanthine [PMID 28628672]; 4,4'-sulfonyldiphenol [PMID 28628672, 31601247]; 5-aza-2'-deoxycytidine [PMID 16887905, 18974268]; Arsenic [PMID 25304211, 32525701]; CGP 52608 [PMID 28238834]; Copper [PMID 30911355]; FR900359 [PMID 37730182]; N(alpha)-methyl-L-tryptophan [PMID 31054353]; Resveratrol [PMID 19167446, 25888808]; S-(1,2-dichlorovinyl)-L-cysteine [PMID 35811015]; S-allylcysteine [PMID 17155983]; Zinc deficiency; acrylamide [PMID 32763439]; all-trans-retinoic acid [PMID 33167477]; aristolochic acid A [PMID 33212167]; atrazine [PMID 22378314]; benzo[a]pyrene [PMID 27901495, 31255691]; benzo[e]pyrene [PMID 30157460]; bis(2-ethylhexyl) phthalate [PMID 31163220]; bisphenol A [PMID 16474171, 25181051, 27685785, 28628672, 30816183, 31601247 and 4 more]; bisphenol F [PMID 28628672].
JUP is affected by butan-1-ol [PMID 29432896]; butanal [PMID 26079696]; cadmium atom; caffeine [PMID 35688186]; calcitriol [PMID 26485663]; chelator [PMID 30911355]; chlordecone [PMID 11695219]; cisplatin [PMID 27392435]; cobalt dichloride [PMID 19320972]; coumestrol [PMID 19167446]; cyclosporin A [PMID 20106945, 21163907, 27989131]; dexamethasone [PMID 28628672]; dibenzo[a,l]pyrene [PMID 31255691]; doxorubicin [PMID 29803840]; entinostat [PMID 27188386]; enzyme inhibitor [PMID 23301498]; ethanol [PMID 29432896]; fulvestrant [PMID 31601247]; genistein [PMID 16474171, 16705744]; indometacin [PMID 28628672]; isobutanol [PMID 29432896]; ivermectin [PMID 32959892]; lasalocid [PMID 37788135]; lead(0); lipopolysaccharide [PMID 35811015].
JUP is affected by methapyrilene [PMID 30157460]; nickel subsulfide [PMID 12760830]; nickel sulfate [PMID 22714537]; pirinixic acid [PMID 19710929]; polychlorobiphenyl [PMID 16474171]; potassium chromate [PMID 22714537]; progesterone [PMID 20660070]; quercetin [PMID 35688186]; ribonucleotide; silicon dioxide [PMID 25895662]; sodium arsenite [PMID 12760830]; sulforaphane [PMID 26833863]; sunitinib [PMID 31533062]; tert-butyl hydroperoxide [PMID 15336504]; tunicamycin [PMID 22378314]; urethane [PMID 28818685]; valproic acid [PMID 23179753, 29154799].
JUP is in a complex with CDH1 [PMID 11113628]; RORA.